EC 1.1.3.6: cholesterol oxidase (BRENDA) (part 5 of 11)
Reaction: cholesterol + O2 = cholest-5-en-3-one + H2O2

Inhibitors (-) (continued):
- Sodium dodecyl sulfate (inactivates the enzyme); Streptomyces sp. [Niwas 2013]
- sodium laurylbenzenesulfonate (complete inhibition); Pseudomonas aeruginosa [Doukyu 2015]
- sodium polyoxyethylene alkyl ether sulfate; Pseudomonas aeruginosa [Doukyu 2015]
- sulfhydryl reagents; Pimelobacter simplex [Liu 1988]
- Trinitrobenzene sulfonate (0.3 mM, 66% inhibition); Streptomyces violascens [Tomioka 1976]
- Triton X-100 (1%, 20% loss of activity); Streptomyces rimosus [Srivastava 2018]
- Triton X-100 (inactivates at a concentration of 0.02%); Schizophyllum commune [Fukuyama 1979]
- Triton X-100 (stimulates at concentration up to 0.2%); Pimelobacter simplex [Liu 1988]
- Triton X-100 (strong decrease in enzyme activity at concentration of 0.2% Triton X-100 or higher); Brevibacterium sterolicum, Streptomyces hygroscopicus [Pollegioni 1999a]
- Zn2+; Pseudomonas sp., Streptomyces parvus, Mycolicibacterium neoaurum [Lee 1989, Praveen 2011, Shao 2015]
- Zn2+ (1 mM, 34% loss of activity); Chromobacterium sp. DS-1 [Doukyu 2008]
- Zn2+ (5 mM, 35% loss of activity); Streptomyces rimosus [Srivastava 2018]
- Zn2+ (5 mM, about 30% loss of activity); Castellaniella sp. [Devi 2020]
- Zn2+ (67% inhibition at 0.1 mM); Rhodococcus sp. [Kasabe 2015]
- Zn2+ (markedly inhibited by Zn2+); Pseudomonas sp. [Doukyu 2009]

Ki:
- 1.381 mM for O2 (mutant enzyme F359W); Streptomyces sp. [Chen 2008]
- 1.383 mM for O2 (wild-type enzyme); Streptomyces sp. [Chen 2008]

KM:
- Km-values of enzyme immobilized on platinum electrode modified with thiolipid/lipid bilayer membranes; Pseudomonas sp. [Bokoch 2004]
- Michaelis-Menten kinetics; Chryseobacterium gleum, Mycolicibacterium neoaurum [Reiss 2014, Shao 2015]
- kinetics; Bacillus subtilis [Kumari 2016]
- kinetics, modelling; Streptomyces sp., Brevibacterium sp. [Srisawasdi 2006]
- 0.0000058 mM for pregnenolone (pH 7.0, 37°C, mutant enzyme S379T); Streptomyces sp. [Toyama 2002]
- 0.0000081 mM for cholesterol (pH 7.0, 37°C, mutant enzyme S379T); Streptomyces sp. [Toyama 2002]
- 0.00002 mM for cholesterol (pH 7.0, 37°C, wild-type enzyme); Streptomyces sp. [Toyama 2002]
- 0.000023 mM for pregnenolone (pH 7.0, 37°C, mutant enzyme S379A); Streptomyces sp. [Toyama 2002]
- 0.000023 mM for pregnenolone (pH 7.0, 37°C, wild-type enzyme); Streptomyces sp. [Toyama 2002]
- 0.00003 mM for cholesterol (pH 7.0, 37°C, mutant enzyme S379A); Streptomyces sp. [Toyama 2002]
- 0.00004 mM for pregnenolone (pH 7.0, 37°C, mutant enzyme L119A); Streptomyces sp. [Toyama 2002]
- 0.00004 mM for pregnenolone (pH 7.0, 37°C, mutant enzyme S379V); Streptomyces sp. [Toyama 2002]
- 0.000046 mM for cholesterol (pH 7.0, 37°C, mutant enzyme S379V); Streptomyces sp. [Toyama 2002]
- 0.000056 mM for pregnenolone (pH 7.0, 37°C, mutant enzyme Q286R); Streptomyces sp. [Toyama 2002]
- 0.000058 mM for pregnenolone (pH 7.0, 37°C, mutant enzyme V145Q); Streptomyces sp. [Toyama 2002]
- 0.000072 mM for cholesterol (pH 7.0, 37°C, mutant enzyme V145Q); Streptomyces sp. [Toyama 2002]
- 0.000077 mM for pregnenolone (pH 7.0, 37°C, mutant enzyme L119F); Streptomyces sp. [Toyama 2002]
- 0.000081 mM for cholesterol (pH 7.0, 37°C, mutant enzyme L119A); Streptomyces sp. [Toyama 2002]
- 0.000083 mM for pregnenolone (pH 7.0, 37°C, mutant enzyme V145E); Streptomyces sp. [Toyama 2002]
- 0.000098 mM for pregnenolone (pH 7.0, 37°C, mutant enzyme P357N); Streptomyces sp. [Toyama 2002]
- 0.0001 mM for pregnenolone (pH 7.0, 37°C, mutant enzyme V145D); Streptomyces sp. [Toyama 2002]
- 0.00011 mM for cholesterol (pH 7.0, 37°C, mutant enzyme P357N); Streptomyces sp. [Toyama 2002]
- 0.00013 mM for cholesterol (pH 7.0, 37°C, mutant enzyme Q286R); Streptomyces sp. [Toyama 2002]
- 0.00017 mM for cholesterol (pH 7.0, 37°C, mutant enzyme L119F); Streptomyces sp. [Toyama 2002]
- 0.0004 mM for cholesterol (pH 7.0, 37°C, mutant enzyme V145D); Streptomyces sp. [Toyama 2002]
- 0.00067 mM for cholesterol (pH 7.0, 37°C, mutant enzyme V145E); Streptomyces sp. [Toyama 2002]
- 0.0012 mM for 26-Hydroxycholesterol; Nocardia erythropolis [Brooks 1975]
- 0.0012 mM for 26-Hydroxycholesterol (5-androstene-3beta,17beta-diol); Nocardia erythropolis [Smith 1975]
- 0.0014 mM for 25-Hydroxy-27-norcholesterol; Nocardia erythropolis [Smith 1975]
- 0.0015 mM for 25-hydroxycholesterol; Nocardia erythropolis [Brooks 1975]
- 0.0015 mM for cholesterol (mutant enzyme G347N, determined by cholest-4-en-3-one detection); Streptomyces sp. [Chen 2008]
- 0.0017 mM for 3beta-hydroxy-5-pregnen-20-one; Nocardia erythropolis [Smith 1977]
- 0.0023 mM for 5alpha-Cholestan-3beta-ol; Nocardia erythropolis [Smith 1975, Smith 1976]
- 0.00245 mM for cholesterol (recombinant mutant V191A, pH 7.0, 22°C); Streptomyces sp. [Kojima 2013]
- 0.0027 mM for 24-oxocholesterol; Nocardia erythropolis [Brooks 1975]
- 0.0027 mM for cholesterol (apparent value, wild type enzyme, pH 7.0, temperature not specified in the publication); Streptomyces sp. [Lyubimov 2009]
- 0.0027 mM for cholesterol (mutant enzyme F359W, determined by cholest-4-en-3-one detection); Streptomyces sp. [Chen 2008]
- 0.0027 mM for cholesterol (wild-type enzyme, determined by H2O2 detection); Streptomyces sp. [Chen 2008]
- 0.0027 mM for cholesterol (wild-type enzyme, determined by cholest-4-en-3-one detection); Streptomyces sp. [Chen 2008]
- 0.0028 mM for 5alpha-Cholest-8(14)-en-3beta-ol; Nocardia erythropolis [Smith 1975]
- 0.0029 mM for cholesterol; Nocardia erythropolis [Smith 1975, Brooks 1975, Smith 1976]
- 0.003 mM for cholesterol; Streptomyces sp. [Kimberley Yue 1999]
- 0.003 mM for cholesterol (mutant enzyme H447Q); Streptomyces sp. [Yin 2002]
- 0.003 mM for cholesterol (wild-type enzyme); Streptomyces sp. [Yin 2002]
- 0.0031 mM for 17beta-Hydroxymethyl-5-androsten-3beta-ol; Nocardia erythropolis [Smith 1975]
- 0.0036 mM for 3beta-hydroxy-5-androsten-17-one; Nocardia erythropolis [Smith 1977]
- 0.0037 mM for 5-pregnene-3beta,20beta-diol; Nocardia erythropolis [Smith 1975]
- 0.004 mM for cholesterol (mutant enzyme F359W, determined by H2O2 detection); Streptomyces sp. [Chen 2008]
- 0.004 mM for cholesterol (strain ST-200); Pseudomonas sp. [Doukyu 1998]
- 0.0042 mM for 20-hydroxycholesterol; Nocardia erythropolis [Brooks 1975]
- 0.0043 mM for 24-hydroxycholesterol; Nocardia erythropolis [Brooks 1975]
- 0.0046 mM for cholesterol (apparent value, mutant enzyme N485L, pH 7.0, temperature not specified in the publication); Streptomyces sp. [Lyubimov 2009]
- 0.0048 mM for 5-Cholene-3beta,24-diol; Nocardia erythropolis [Smith 1975]
- 0.005 mM for cholesterol (mutant enzyme G347N, determined by H2O2 detection); Streptomyces sp. [Chen 2008]
- 0.005 mM for cholesterol (mutant enzyme H447Q/E361Q); Streptomyces sp. [Yin 2002]
- 0.0051 mM for 22-hydroxycholesterol; Nocardia erythropolis [Brooks 1975]
- 0.0051 mM for cholesterol; Nocardia erythropolis [Smith 1977]
- 0.0054 mM for cholesterol (mutant enzyme E361); Streptomyces sp. [Yin 2002]
- 0.0055 mM for 5,7-cholestadien-3beta-ol; Nocardia erythropolis [Smith 1975]
- 0.0059 mM for stigmasterol; Nocardia erythropolis [Smith 1976]
- 0.0062 mM for cholesterol (apparent value, mutant enzyme N485L, pH 5.1, temperature not specified in the publication); Streptomyces sp. [Lyubimov 2009]
- 0.0062 mM for cholesterol (mutant enzyme N485D, determined by H2O2 detection); Streptomyces sp. [Chen 2008]
- 0.0063 mM for cholesterol (apparent value, mutant enzyme N485D, pH 5.1, temperature not specified in the publication); Streptomyces sp. [Lyubimov 2009]
- 0.0066 mM for cholesterol (apparent value, mutant enzyme N485D, pH 7.0, temperature not specified in the publication); Streptomyces sp. [Lyubimov 2009]
- 0.0066 mM for sitosterol; Nocardia erythropolis [Smith 1976]
- 0.0067 mM for cholesterol (apparent value, wild type enzyme, pH 5.1, temperature not specified in the publication); Streptomyces sp. [Lyubimov 2009]
- 0.007 mM for 5-Cholesten-3-one; Nocardia erythropolis [Smith 1977]
- 0.007 mM for cholesterol (mutant enzyme N485D, determined by cholest-4-en-3-one detection); Streptomyces sp. [Chen 2008]
- 0.0071 mM for 20,22-dihydroxycholesterol; Nocardia erythropolis [Brooks 1975]
- 0.0075 mM for 4,4-Dimethylcholesterol; Nocardia erythropolis [Smith 1975]
- 0.0093 mM for 23,24-dinor-5-cholene-3beta,22-diol; Nocardia erythropolis [Smith 1975]
- 0.01 mM for cholesterol (pH 7.0, 37°C, mutant enzyme S153C/A205C/S312C/T435C, cholesterol solubilized in detergent micelles as a substrate); Streptomyces sp. SA-COO [Gadbery 2018]
- 0.0107 mM for 5alpha-cholest-8(14)en-3beta-ol; Nocardia erythropolis [Smith 1975]
- 0.011 mM for cholesterol (V145E mutant); Streptomyces sp. [Nishiya 1997]
- 0.011 mM for cholesterol (pH 7.0, 37°C, mutant enzyme A184C/A301C/T394C, cholesterol solubilized in detergent micelles as a substrate); Streptomyces sp. SA-COO [Gadbery 2018]
- 0.011 mM for cholesterol (pH 7.0, 37°C, mutant enzyme A32C/S129C/T371C/A423C, cholesterol solubilized in detergent micelles as a substrate); Streptomyces sp. SA-COO [Gadbery 2018]
- 0.011 mM for cholesterol (pH 7.0, 37°C, mutant enzyme L80C, cholesterol solubilized in detergent micelles as a substrate); Streptomyces sp. SA-COO [Gadbery 2018]
- 0.0115 mM for fucosterol; Nocardia erythropolis [Smith 1976]
- 0.012 mM for cholesterol (pH 7.0, 37°C, mutant enzyme A32C/T168C/S312C/A465C, cholesterol solubilized in detergent micelles as a substrate); Streptomyces sp. SA-COO [Gadbery 2018]
- 0.0125 mM for 5-Pregnen-3,20-dione; Nocardia erythropolis [Smith 1977]
- 0.0126 mM for 4alpha-Methylcholesterol; Nocardia erythropolis [Smith 1975]
- 0.013 mM for cholesterol (Km increases when enzyme is entrapped in reverse micelles of the synthetic surfactant aerosol-OT-isooctane); Nocardia erythropolis [Bru 1989]
- 0.013 mM for cholesterol (S103T mutant); Streptomyces sp. [Nishiya 1997]
- 0.013 mM for cholesterol (pH 7, 25°C); Streptomyces sp. SA-COO [Fazaeli 2018]
- 0.013 mM for cholesterol (pH 7.0, 37°C, mutant enzyme A184C/T239C/A407C/A465C, cholesterol solubilized in detergent micelles as a substrate); Streptomyces sp. SA-COO [Gadbery 2018]
- 0.013 mM for cholesterol (pH 7.0, 37°C, wild-type enzyme, cholesterol solubilized in detergent micelles as a substrate); Streptomyces sp. SA-COO [Gadbery 2018]
- 0.013 mM for cholesterol (wild-type); Streptomyces sp. [Nishiya 1997]
- 0.014 mM for cholesterol (pH 7.0, 37°C, mutant enzyme T168C/A276C, cholesterol solubilized in detergent micelles as a substrate); Streptomyces sp. SA-COO [Gadbery 2018]
- 0.017 mM for cholesterol (pH 7.0, 37°C, mutant enzyme L274C, cholesterol solubilized in detergent micelles as a substrate); Streptomyces sp. SA-COO [Gadbery 2018]
- 0.0184 mM for cholesterol (pH 7.0, temperature not specified in the publication); Nocardia sp. [Doukyu 2009]
- 0.0188 mM for cholesterol (pH and temperature not specified in the publication); Rhodococcus erythropolis [Doukyu 2009]
- 0.02 mM for cholestanol; Brevibacterium sterolicum [Pollegioni 1999b]
- 0.0221 mM for cholesterol (pH 7.0, 30°C); Rhodococcus erythropolis [Doukyu 2020]
- 0.0226 mM for cholesterol (pH 7.0, 30°C); Rhodococcus erythropolis [Doukyu 2020]
- 0.025 mM for cholesterol; Pseudomonas sp. [Cheillan 1989]
- 0.026 mM for cholesterol; Chromobacterium sp. DS-1 [Doukyu 2008]
- 0.026 mM for cholesterol (pH 6.0 or pH 7.0); gamma proteobacterium Y-134 [Isobe 2003b]
- 0.0262 mM for cholesterol (pH and temperature not specified in the publication); Chromobacterium sp. [Doukyu 2009]
- 0.0275 mM for dehydroepiandrosterone; Streptomyces sp. [Kimberley Yue 1999]
- 0.0284 mM for 4beta-methylcholesterol; Nocardia erythropolis [Smith 1975]
- 0.03 mM for cholesterol (R135H mutant); Streptomyces sp. [Nishiya 1997]
- 0.03 mM for cholesterol (pH 7.0, 37°C, cholesterol oxidase II); Brevibacterium sterolicum [Fujishiro 2002]
- 0.031 mM for cholesterol (cell-linked and extracellular enzyme); Rhodococcus erythropolis [Sojo 1997]
- 0.031 mM for cholesterol (pH 7.0, 25°C); Chromobacterium sp. DS1 [Fazaeli 2019]
- 0.032 mM for cholesterol (pH 7.0, 50°C); Rhodococcus sp. [Ghasemian 2009]
- 0.04 mM for cholesterol (substrate cholesterol, rate of H2O2 formation detected with o-dianisidine and horseradish peroxidase. 0.1 M potassium phosphate, 1% Triton X-100, 1.25% propan-2-ol, 25°C and pH 7.5); Brevibacterium sterolicum [Vrielink 2009]
- 0.043 mM for cholesterol (pH 7.0, 37°C); Streptomyces rimosus [Srivastava 2018]
- 0.07 mM for cholesterol; Brevibacterium sterolicum [Pollegioni 1999b]
- 0.07 mM for cholesterol (substrate cholesterol, detection of product formation (cholest-4-en-3-one) at 240 nm. 0.1 M potassium phosphate, 1% Triton X-100, 1.25% propan-2-ol, 25°C and pH 7.5); Brevibacterium sterolicum [Vrielink 2009]
- 0.0926 mM for cholesterol (pH 7.0-8.0, 30°C); Pseudomonas aeruginosa [Doukyu 2015]
- 0.0962 mM for cholesterol (enzyme from cultured immobilized cells, pH and temperature not specified in the publication); Streptomyces sp. [Niwas 2014]
- 0.1013 mM for cholesterol (enzyme from cultured free cells, pH and temperature not specified in the publication); Streptomyces sp. [Niwas 2014]
- 0.1013 mM for cholesterol (pH 7.0, 37°C); Streptomyces sp. [Niwas 2013]
- 0.11 mM for cholesterol; Brevibacterium sterolicum [Pollegioni 1999b]
- 0.11 mM for cholesterol (pH 8.0, 37°C); Rhodococcus sp. [Kasabe 2015]
- 0.11 mM for cholesterol (substrate cholesterol, polarographic determination of the rate of oxygen consumption. 0.5 M potassium phosphate, 1% thesit (polyoxyethylene(9)-lauryl-ether), 1.25% propan-2-ol, 25°C and pH 7.5); Brevibacterium sterolicum [Vrielink 2009]
- 0.12 mM for cholesterol (pH 7.5, 37°C, full-length isozyme ChoM2); Mycolicibacterium neoaurum [Yao 2013]
- 0.12 mM for cholesterol (recombinant wild-type enzyme, pH 7.0, 22°C); Streptomyces sp. [Kojima 2013]
- 0.124 mM for 20,25-Diazacholesterol; Nocardia erythropolis [Smith 1975]
- 0.13 mM for cholesterol (pH 7.5, 40°C, recombinant isozyme ChoM1); Mycolicibacterium neoaurum [Shao 2015]
- 0.14 mM for cholesterol (assay relies on spectroscopic detection of 4-cholesten-3-one formation); Brevibacterium sterolicum [Gadda 1997]
- 0.14 mM for cholesterol (pH 7.5, 37°C, truncated isozyme ChoM2); Mycolicibacterium neoaurum [Yao 2013]
- 0.14 mM for cholesterol (substrate cholesterol, detection of product formation (cholest-4-en-3-one) at 240 nm. 0.5 M potassium phosphate, 1% thesit (polyoxyethylene(9)-lauryl-ether), 1.25% propan-2-ol, 25°C and pH 7.5); Brevibacterium sterolicum [Vrielink 2009]
- 0.152 mM for cholesterol (pH 7.0, 37°C); Streptomyces aegyptia [El-Naggar 2017]
- 0.15483 mM for cholesterol (pH 7.5, temperature not specified in the publication, mutant enzyme F70V); Pimelobacter simplex [Qin 2017b]
- 0.16 mM for cholesterol (pH 7.5, 40°C, recombinant isozyme ChoM1); Mycolicibacterium neoaurum [Shao 2015]
- 0.16 mM for cholesterol (pH 8.0, 40°C); Castellaniella sp. [Devi 2020]
- 0.165 mM for O2; Brevibacterium sterolicum [Pollegioni 1999b]
- 0.17 mM for cholesterol (pH 7.5, 37°C); Mycolicibacterium neoaurum [Yao 2013]
- 0.17 mM for cholesterol (substrate cholesterol, polarographic determination of the rate of oxygen consumption. 1% thesit (polyoxyethylene(9)-lauryl-ether), 10% propan-2-ol and 50 mM phosphate, 25°C and pH 7.5); Streptomyces hygroscopicus [Vrielink 2009]
- 0.17831 mM for cholesterol (pH 7.5, temperature not specified in the publication, mutant enzyme V64C); Pimelobacter simplex [Qin 2017b]
- 0.17842 mM for beta-sitosterol (pH 7.5, temperature not specified in the publication, mutant enzyme F70V); Pimelobacter simplex [Qin 2017b]
- 0.18 mM for beta-sitosterol (pH 7.5, 37°C, full-length isozyme ChoM2); Mycolicibacterium neoaurum [Yao 2013]
- 0.19 mM for beta-sitosterol (pH 7.5, 37°C, truncated isozyme ChoM2); Mycolicibacterium neoaurum [Yao 2013]
- 0.19061 mM for pregnenolone (pH 7.5, temperature not specified in the publication, mutant enzyme F70V); Pimelobacter simplex [Qin 2017b]
- 0.195 mM for diosgenin (pH 7.5, 37°C); Streptomyces virginiae [Li 2010]
- 0.2 mM for beta-sitosterol (pH 7.5, 37°C); Mycolicibacterium neoaurum [Yao 2013]
- 0.2 mM for cholestanol (assay relies on detection of H2O2 formation); Brevibacterium sterolicum [Gadda 1997]
- 0.2 mM for cholestanol (substrate cholestanol, rate of H2O2 formation detected with o-dianisidine and horseradish peroxidase. 0.1 M potassium phosphate, 1% Triton X-100, 1.25% propan-2-ol, 25°C and pH 7.5); Brevibacterium sterolicum [Vrielink 2009]
- 0.2 mM for cholesterol; Schizophyllum commune, Pseudomonas sp., Streptomyces hygroscopicus [Abe 1983, Lee 1989, Pollegioni 1999b]
- 0.2 mM for cholesterol (assay relies on spectroscopic detection of 4-cholesten-3-one formation); Streptomyces hygroscopicus [Gadda 1997]
- 0.2 mM for cholesterol (substrate cholesterol, detection of product formation (cholest-4-en-3-one) at 240 nm. 0.5 M potassium phosphate, 1% thesit (polyoxyethylene(9)-lauryl-ether), 1.25% propan-2-ol, 25°C and pH 7.5); Streptomyces hygroscopicus [Vrielink 2009]
- 0.2 mM for cholesterol (substrate cholesterol, polarographic determination of the rate of oxygen consumption. 1% thesit (polyoxyethylene(9)-lauryl-ether), 10% propan-2-ol and 50 mM phosphate, 25°C and pH 7.5); Brevibacterium sterolicum [Vrielink 2009]
- 0.2 mM for dehydroandrosterone (pH 7.5, 37°C, full-length isozyme ChoM2); Mycolicibacterium neoaurum [Yao 2013]
- 0.2 mM for pregnenolone; Streptomyces hygroscopicus [Pollegioni 1999b]
- 0.2 mM for pregnenolone (assay relies on spectroscopic detection of 4-cholesten-3-one formation); Streptomyces hygroscopicus [Gadda 1997]
- 0.2 mM for pregnenolone (substrate pregnenolone, detection of product formation at 240 nm. 0.1 M potassium phosphate, 1% Triton X-100, 1.25% propan-2-ol, 25°C and pH 7.5); Streptomyces hygroscopicus [Vrielink 2009]
- 0.2 mM for pregnenolone (substrate pregnenolone, rate of H2O2 formation detected with o-dianisidine and horseradish peroxidase. 0.1 M potassium phosphate, 1% Triton X-100, 1.25% propan-2-ol, 25°C and pH 7.5); Streptomyces hygroscopicus, Brevibacterium sterolicum [Vrielink 2009]
- 0.2 mM for trans-dehydroandrosterone (substrate trans-dehydroandrosterone, rate of H2O2 formation detected with o-dianisidine and horseradish peroxidase. 0.1 M potassium phosphate, 1% Triton X-100, 1.25% propan-2-ol, 25°C and pH 7.5); Streptomyces hygroscopicus [Vrielink 2009]
- 0.20485 mM for cholesterol (pH 7.5, temperature not specified in the publication, wild-type enzyme); Pimelobacter simplex [Qin 2017b]
- 0.2123 mM for cholesterol (apparent value, free enzyme, in 50 mM potassium phosphate buffer, pH 7.5, 30°C); Pseudomonas fluorescens [Saxena 2010]
- 0.22076 mM for beta-sitosterol (pH 7.5, temperature not specified in the publication, mutant enzyme V64C); Pimelobacter simplex [Qin 2017b]
- 0.22842 mM for pregnenolone (pH 7.5, temperature not specified in the publication, mutant enzyme V64C); Pimelobacter simplex [Qin 2017b]
- 0.23 mM for diosgenin (pH 7.5, 37°C); Mycolicibacterium neoaurum [Yao 2013]
- 0.23 mM for diosgenin (pH 7.5, 37°C, full-length isozyme ChoM2); Mycolicibacterium neoaurum [Yao 2013]
- 0.24 mM for dehydroandrosterone (pH 7.5, 37°C); Mycolicibacterium neoaurum [Yao 2013]
- 0.25 mM for beta-sitosterol (in the presence of undecanol); Schizophyllum commune [Abe 1983]
- 0.25 mM for cholesterol; Pleurotus ostreatus [Mahmoud 2007]
- 0.25 mM for cholesterol (substrate cholesterol, polarographic determination of the rate of oxygen consumption. 0.5 M potassium phosphate, 1% thesit (polyoxyethylene(9)-lauryl-ether), 1.25% propan-2-ol, 25°C and pH 7.5); Streptomyces hygroscopicus [Vrielink 2009]
- 0.25 mM for cholesterol (substrate cholesterol, polarographic determination of the rate of oxygen consumption. 1% thesit (polyoxyethylene(9)-lauryl-ether), 10% propan-2-ol and 50 mM phosphate, 25°C and pH 7.5); Brevibacterium sterolicum [Vrielink 2009]
- 0.25 mM for dehydroandrosterone (pH 7.5, 37°C, truncated isozyme ChoM2); Mycolicibacterium neoaurum [Yao 2013]
- 0.2599 mM for cholesterol (apparent value, silk mat-immobilized enzyme, in 50 mM potassium phosphate buffer, pH 7.5, 30°C); Pseudomonas fluorescens [Saxena 2010]
- 0.26 mM for diosgenin (pH 7.5, 37°C, truncated isozyme ChoM2); Mycolicibacterium neoaurum [Yao 2013]
- 0.27 mM for 5-Cholesten-3-one (assay relies on spectroscopic detection of 4-cholesten-3-one formation); Brevibacterium sterolicum [Gadda 1997]
- 0.27352 mM for dehydroepiandrosterone (pH 7.5, temperature not specified in the publication, mutant enzyme F70V); Pimelobacter simplex [Qin 2017b]
- 0.29455 mM for pregnenolone (pH 7.5, temperature not specified in the publication, wild-type enzyme); Pimelobacter simplex [Qin 2017b]
- 0.3 mM for 3beta-hydroxy-androst-5-en-17-one; Streptomyces hygroscopicus [Pollegioni 1999b]
- 0.3 mM for 3beta-hydroxy-androst-5-en-17-one (assay relies on spectroscopic detection of 4-cholesten-3-one formation); Streptomyces hygroscopicus [Gadda 1997]
- 0.3 mM for O2 (wild-type enzyme); Streptomyces sp. [Chen 2008]
- 0.3 mM for trans-dehydroandrosterone (substrate trans-dehydroandrosterone, detection of product formation at 240 nm. 0.1 M potassium phosphate, 1% Triton X-100, 1.25% propan-2-ol, 25°C and pH 7.5); Streptomyces hygroscopicus [Vrielink 2009]
- 0.31881 mM for dehydroepiandrosterone (pH 7.5, temperature not specified in the publication, mutant enzyme V64C); Pimelobacter simplex [Qin 2017b]
- 0.32861 mM for beta-sitosterol (pH 7.5, temperature not specified in the publication, wild-type enzyme); Pimelobacter simplex [Qin 2017b]
- 0.33 mM for cholesterol; Schizophyllum commune [Fukuyama 1979]
- 0.33 mM for pregnenolone (pH 7.5, 37°C, full-length isozyme ChoM2); Mycolicibacterium neoaurum [Yao 2013]
- 0.34121 mM for dehydroepiandrosterone (pH 7.5, temperature not specified in the publication, wild-type enzyme); Pimelobacter simplex [Qin 2017b]
- 0.35 mM for pregnenolone (pH 7.5, 37°C, truncated isozyme ChoM2); Mycolicibacterium neoaurum [Yao 2013]
- 0.38 mM for pregnenolone (pH 7.5, 37°C); Mycolicibacterium neoaurum [Yao 2013]
- 0.38412 mM for stigmasterol (pH 7.5, temperature not specified in the publication, mutant enzyme F70V); Pimelobacter simplex [Qin 2017b]
- 0.4 mM for cholesterol (substrate cholesterol, rate of H2O2 formation detected with o-dianisidine and horseradish peroxidase. 0.1 M potassium phosphate, 1% Triton X-100, 1.25% propan-2-ol, 25°C and pH 7.5); Streptomyces hygroscopicus [Vrielink 2009]
- 0.4 mM for dehydroepiandrosterone; Brevibacterium sterolicum [Pollegioni 1999a]
- 0.4 mM for pregnenolone; Brevibacterium sterolicum [Pollegioni 1999b]
- 0.4 mM for pregnenolone (assay relies on spectroscopic detection of 4-cholesten-3-one formation); Brevibacterium sterolicum [Gadda 1997]
- 0.4 mM for pregnenolone (substrate pregnenolone, detection of product formation at 240 nm. 0.1 M potassium phosphate, 1% Triton X-100, 1.25% propan-2-ol, 25°C and pH 7.5); Brevibacterium sterolicum [Vrielink 2009]
- 0.45 mM for O2 (H69A mutant enzyme, 50 mM phosphate buffer, pH 7.5, 1% thesit, 1% 2-propanol); Brevibacterium sterolicum [Motteront 2001]
- 0.45 mM for stigmasterol; Schizophyllum commune [Abe 1983]
- 0.47 mM for cholesterol (H69A mutant enzyme, 50 mM phosphate buffer, pH 7.5, 1% thesit, 1% 2-propanol); Brevibacterium sterolicum [Motteront 2001]
- 0.491 mM for dehydroepiandrosterone (pH 7.5, 37°C); Streptomyces virginiae [Li 2010]
- 0.5 mM for 3beta-hydroxy-androst-5-en-17-one; Streptomyces hygroscopicus [Pollegioni 1999b]
- 0.5 mM for 3beta-hydroxy-androst-5-en-17-one (assay relies on detection of H2O2 formation); Streptomyces hygroscopicus [Gadda 1997]
- 0.5 mM for beta-sitosterol; Schizophyllum commune [Abe 1983]
- 0.5 mM for pregnenolone; Schizophyllum commune [Abe 1983]
- 0.5 mM for taurocholate (pH 6.75, 35°C); Chryseobacterium gleum [Reiss 2014]
- 0.5 mM for trans-androsterone (substrate trans-androsterone, rate of H2O2 formation detected with o-dianisidine and horseradish peroxidase. 0.1 M potassium phosphate, 1% Triton X-100, 1.25% propan-2-ol, 25°C and pH 7.5); Streptomyces hygroscopicus [Vrielink 2009]
- 0.524 mM for cholesterol (pH 7.5, 37°C); Streptomyces virginiae [Li 2010]
- 0.52884 mM for stigmasterol (pH 7.5, temperature not specified in the publication, mutant enzyme V64C); Pimelobacter simplex [Qin 2017b]
- 0.53 mM for O2; Streptomyces hygroscopicus [Pollegioni 1999b]
- 0.54 mM for cholesterol (pH 9.0, 37°C); Streptomyces sp. AKHSS [Alapati 2020]
- 0.548 mM for 5-androstene-3,17-dione; Nocardia erythropolis [Smith 1977]
- 0.556 mM for cholesterol (pH 7.0, 37°C); Bordetella sp. [Lin 2010]
- 0.59-1 mM for sitosterol (pH 7.5, 37°C); Streptomyces virginiae [Li 2010]
- 0.617 mM for O2 (mutant enzyme F359W); Streptomyces sp. [Chen 2008]
- 0.7 mM for cholestanol; Streptomyces hygroscopicus [Pollegioni 1999b]
- 0.7 mM for cholestanol (assay relies on detection of H2O2 formation); Streptomyces hygroscopicus [Gadda 1997]
- 0.7 mM for cholestanol (substrate cholestanol, rate of H2O2 formation detected with o-dianisidine and horseradish peroxidase. 0.1 M potassium phosphate, 1% Triton X-100, 1.25% propan-2-ol, 25°C and pH 7.5); Streptomyces hygroscopicus [Vrielink 2009]
- 0.78961 mM for stigmasterol (pH 7.5, temperature not specified in the publication, wild-type enzyme); Pimelobacter simplex [Qin 2017b]
- 0.8 mM for 3beta-hydroxy-androst-5-en-17-one; Brevibacterium sterolicum [Pollegioni 1999b]
- 0.8 mM for 3beta-hydroxy-androst-5-en-17-one (assay relies on detection of H2O2 formation); Brevibacterium sterolicum [Gadda 1997]
- 0.8 mM for cholesterol; Streptomyces hygroscopicus [Pollegioni 1999b]
- 0.8 mM for cholesterol (substrate cholesterol, detection of product formation (cholest-4-en-3-one) at 240 nm. 0.1 M potassium phosphate, 1% Triton X-100, 1.25% propan-2-ol, 25°C and pH 7.5); Streptomyces hygroscopicus [Vrielink 2009]

References:
[Smith 1977] Smith, A.G.; Brooks, C.J.W. The substrate specificity and stereochemistry, reversibility and inhibition of the 3-oxo steroid DELTA 4-DELTA 5-isomerase component of cholesterol oxidase (1977), Biochem. J., 167, 121-129.
[Tomioka 1976] Tomioka, H.; Kagawa, M.; Nakamura, S. Some enzymatic properties of 3beta-hydroxysteroid oxidase produced by Streptomyces violascens (1976), J. Biochem., 79, 903-915.
[Smith 1975] Smith, A.G.; Brooks, C.J.W. Studies of the substrate specificity of cholesterol oxidase from Nocardia erythropolis in the oxidation of 3-hydroxy steroids (1975), Biochem. Soc. Trans., 3, 675-677.
[Abe 1983] Abe, T.; Nihira, T.; Tanaka, A.; Fukui, S. Influence of long-chain primary alcohols on cholesterol oxidase from Schizophyllum commune (1983), Biochim. Biophys. Acta, 749, 69-76.
[Fukuyama 1979] Fukuyama, M.; Miyake, Y. Purification and some properties of cholesterol oxidase from Schizophyllum commune with covalently bound flavin (1979), J. Biochem., 85, 1183-1193.
[Liu 1988] Liu, W.H.; Meng, M.H.; Chen, K.S. Purification and some properties of cholesterol oxidases produced by an inducible and a constitutive mutant of Arthrobacter simplex (1988), Agric. Biol. Chem., 52, 413-418.
[Lee 1989] Lee, S.; Rhee, H.; Tae, W.; Shin, J.; Park, B. Purification and characterization of cholesterol oxidase from Pseudomonas sp. and taxonomic study of the strain (1989), Appl. Microbiol. Biotechnol., 31, 542-546.
[Cheillan 1989] Cheillan, F.; Lafont, H.; Termine, E.; Fernandez, F.; Sauve, P.; Lesgards, G. Molecular characteristics of the cholesterol oxidase and factors influencing its activity (1989), Biochim. Biophys. Acta, 999, 233-238.
[Bru 1989] Bru, R.; Sanchez-Ferrer, A.; Garcia-Carmona, F. Characterization of cholesterol oxidase activity in AOT-isooctane reverse micelles and its dependence on micelle size (1989), Biotechnol. Lett., 11, 237-242.
[Brooks 1975] Brooks, C.J.W.; Smith, A.G. Cholesterol oxidase. Further studies of substrate specificity in relation to the analytical characterisation of steroids (1975), J. Chromatogr., 112, 499-511.
[Smith 1976] Smith, A.G.; Brooks, C.J.W. Cholesterol oxidases: properties and applications (1976), J. Steroid Biochem., 7, 705-713.
[Nishiya 1997] Nishiya, Y.; Harada, N.; Teshima, S-i.; Yamahita, M.; Fuji, I.; Hirayama, N.; Murooka, Y. Improvement of thermal stability of Streptomyces cholesterol oxidase by random mutagenesis and a structural interpretation (1997), Protein Eng., 10, 231-235.
[Gadda 1997] Gadda, G.; Wels, G.; Pollegioni, L.; Zucchelli, S.; Amrosius, D.; Pilone, M.S.; Ghisla, S. Characterization of cholesterol oxidase from Streptomyces hygroscopicus and Brevibacterium sterolicum (1997), Eur. J. Biochem., 250, 369-376.
[Sojo 1997] Sojo, M.; Bru, R.; Lopez-Molina, D.; Garcia-Carmona, F.; Arguelles, J.C. Cell-linked and extracellular cholesterol oxidase activities from Rhodococcus erythropolis. Isolation and physiological characterization (1997), Appl. Microbiol. Biotechnol., 47, 583-589.
[Kimberley Yue 1999] Kimberley Yue, Q.; Kass, I.J.; Sampson, N.S.; Vrielink, A. Crystal structure determination of cholesterol oxidase from Streptomyces and structural characterization of key active site mutants (1999), Biochemistry, 38, 4277-4286.
[Pollegioni 1999a] Pollegioni, L.; Gadda, G.; Ambrosius, D.; Ghisla, S.; Pilone, M.S. Cholesterol oxidase from Streptomyces hycroscopicus and Brevibacterium sterolicum: effect of surfactants and organic solvents on activity (1999), Biotechnol. Appl. Biochem., 30, 27-33.
[Pollegioni 1999b] Pollegioni, L.; Wels, G.; Pilone, M.S.; Ghisla, S. Kinetic mechanisms of cholesterol oxidase from Streptomyces hygroscopicus and Brevibacterium sterolicum (1999), Eur. J. Biochem., 264, 140-151.
[Motteront 2001] Motteront, L.; Pilonet, M.S.; Molla, G.; Ghisla, S.; Pollegioni, L. Cholesterol oxidase from Brevibacterium sterolicum (2001), J. Biol. Chem., 276, 18024-18030.
[Doukyu 1998] Doukyu, N.; Aono, R. Purification of extracellular cholesterol oxidase with high activity in the presence of organic solvents from Pseudomonas sp. strain ST-200 (1998), Appl. Environ. Microbiol., 64, 1929-1932.
[Bokoch 2004] Bokoch, M.P.; Devadoss, A.; Palencsar, M.S.; Burgess, J.D. Steady-state oxidation of cholesterol catalyzed by cholesterol oxidase in lipid bilayer membranes on platinum electrodes (2004), Anal. Chim. Acta, 519, 47-55.
[Yin 2002] Yin, Y.; Liu, P.; Anderson, R.G.; Sampson, N.S. Construction of a catalytically inactive cholesterol oxidase mutant: investigation of the interplay between active site-residues glutamate 361 and histidine 447 (2002), Arch. Biochem. Biophys., 402, 235-242.
[Fujishiro 2002] Fujishiro, K.; Uchida, H.; Shimokawa, K.; Nakano, M.; Sano, F.; Ohta, T.; Kayahara, N.; Aisaka, K.; Uwajima, T. Purification and properties of a new Brevibacterium sterolicum cholesterol oxidase produced by E. coli MM294/pnH10 (2002), FEMS Microbiol. Lett., 215, 243-248.
[Isobe 2003b] Isobe, K.; Mori, N.; Wakao, N. The second cholesterol oxidase produced by gamma-Proteobacterium Y-134 (2003), J. Biosci. Bioeng., 96, 257-261.
[Toyama 2002] Toyama, M.; Yamashita, M.; Yoneda, M.; Zaborowski, A.; Nagato, M.; Ono, H.; Hirayama, N.; Murooka, Y. Alteration of substrate specificity of cholesterol oxidase from Streptomyces sp. by site-directed mutagenesis (2002), Protein Eng., 15, 477-484.
[Srisawasdi 2006] Srisawasdi, P.; Jearanaikoon, P.; Wetprasit, N.; Sriwanthana, B.; Kroll, M.H.; Lolekha, P.H. Application of Streptomyces and Brevibacterium cholesterol oxidase for total serum cholesterol assay by the enzymatic kinetic method (2006), Clin. Chim. Acta, 372, 103-111.
[Mahmoud 2007] Mahmoud, A.E.; Abdou, H.M.; Jwanny, E.W. Extracellular Pleurotus ostreatus cholesterol oxidase. Purification and characterization (2007), Adv. Food Sci., 29, 12-20.
[Doukyu 2008] Doukyu, N.; Shibata, K.; Ogino, H.; Sagermann, M. Purification and characterization of Chromobacterium sp. DS-1 cholesterol oxidase with thermal, organic solvent, and detergent tolerance (2008), Appl. Microbiol. Biotechnol., 80, 59-70.
[Chen 2008] Chen, L.; Lyubimov, A.Y.; Brammer, L.; Vrielink, A.; Sampson, N.S. The binding and release of oxygen and hydrogen peroxide are directed by a hydrophobic tunnel in cholesterol oxidase (2008), Biochemistry, 47, 5368-5377.
[Vrielink 2009] Vrielink, A.; Ghisla, S. Cholesterol oxidase: biochemistry and structural features (2009), FEBS J., 276, 6826-6843.
[Lyubimov 2009] Lyubimov, A.Y.; Chen, L.; Sampson, N.S.; Vrielink, A. A hydrogen-bonding network is important for oxidation and isomerization in the reaction catalyzed by cholesterol oxidase (2009), Acta Crystallogr. Sect. D, 65, 1222-1231.
[Saxena 2010] Saxena, U.; Goswami, P. Silk mat as bio-matrix for the immobilization of cholesterol oxidase (2010), Appl. Biochem. Biotechnol., 162, 1122-1131.
[Doukyu 2009] Doukyu, N. Characteristics and biotechnological applications of microbial cholesterol oxidases (2009), Appl. Microbiol. Biotechnol., 83, 825-837.
[Li 2010] Li, B.; Wang, W.; Wang, F.; Wei, D. Cholesterol oxidase ChoL is a critical enzyme that catalyzes the conversion of diosgenin to 4-ene-3-keto steroids in Streptomyces virginiae IBL-14 (2010), Appl. Microbiol. Biotechnol., 85, 1831-1838.
[Ghasemian 2009] Ghasemian, A.; Yazdi, M.; Sepehrizadeh, Z.; Yazdi, Z.; Zarrini, G. Overexpression, one-step purification, and characterization of a type II cholesterol oxidase from a local isolate Rhodococcus sp. PTCC 1633 (2009), World J. Microbiol. Biotechnol., 25, 773-779.
[Praveen 2011] Praveen, V.; Srivastava, A.; Tripathi, C.K. Purification and characterization of the enzyme cholesterol oxidase from a new isolate of Streptomyces sp. (2011), Appl. Biochem. Biotechnol., 165, 1414-1426.
[Kojima 2013] Kojima, K.; Kobayashi, T.; Tsugawa, W.; Ferri, S.; Sode, K. Mutational analysis of the oxygen-binding site of cholesterol oxidase and its impact on dye-mediated dehydrogenase activity (2013), J. Mol. Catal. B, 88, 41-46.
[Yao 2013] Yao, K.; Wang, F.; Zhang, H.; Wei, D. Identification and engineering of cholesterol oxidases involved in the initial step of sterols catabolism in Mycobacterium neoaurum (2013), Metab. Eng., 15, 75-87.
[Lin 2010] Lin, Y.; Fu, J.; Song, X. Purification and characterization of an extracellular cholesterol oxidase from a Bordetella species (2010), Process Biochem., 45, 1563-1569.
[Niwas 2013] Niwas, R.; Singh, V.; Singh, R.; Tripathi, D.; Tripathi, C.K. Production, purification and characterization of cholesterol oxidase from a newly isolated Streptomyces sp. (2013), World J. Microbiol. Biotechnol., 29, 2077-2085.
[Kumari 2016] Kumari, L.; Kanwar, S.S. Purification and characterization of an extracellular cholesterol oxidase of Bacillus subtilis isolated from Tiger excreta (2016), Appl. Biochem. Biotechnol., 178, 353-367 .
[Reiss 2014] Reiss, R.; Faccio, G.; Thoeny-Meyer, L.; Richter, M. Cloning, expression and biochemical characterization of the cholesterol oxidase CgChoA from Chryseobacterium gleum (2014), BMC Biotechnol., 14, 46 .
[Niwas 2014] Niwas, R.; Singh, V.; Singh, R.; Pant, G.; Mitra, K.; Tripathi, C.K. Cholesterol oxidase production from entrapped cells of Streptomyces sp. (2014), J. Basic Microbiol., 54, 1233-1239 .
[Doukyu 2015] Doukyu, N.; Nihei, S. Cholesterol oxidase with high catalytic activity from Pseudomonas aeruginosa Screening, molecular genetic analysis, expression and characterization (2015), J. Biosci. Bioeng., 120, 24-30 .
[Shao 2015] Shao, M.; Rao, Z.; Zhang, X.; Xu, M.; Yang, T.; Li, H.; Xu, Z.; Yang, S. Bioconversion of cholesterol to 4-cholesten-3-one by recombinant Bacillus subtilis expressing choM gene encoding cholesterol oxidase from Mycobacterium neoaurum JC-12 (2015), J. Chem. Technol. Biotechnol., 90, 1811-1820 .
[Kasabe 2015] Kasabe, P.J.; Mali, G.T.; Dandge, P.B. Assessment of alkaline cholesterol oxidase purified from Rhodococcus sp. PKPD-CL for its halo tolerance, detergent and organic solvent stability (2015), Protein Expr. Purif., 116, 30-41 .
[Fazaeli 2018] Fazaeli, A.; Golestani, A.; Lakzaei, M.; Rasi Varaei, S.S.; Aminian, M. Expression optimization of recombinant cholesterol oxidase in Escherichia coli and its purification and characterization (2018), AMB Express, 8, 183 .
[Gadbery 2018] Gadbery, J.E.; Sampson, N.S. Use of an isotope-coded mass tag (ICMT) method to determine the orientation of cholesterol oxidase on model membranes (2018), Biochemistry, 57, 5370-5378 .
[El-Naggar 2017] El-Naggar, N.E.; Deraz, S.F.; Soliman, H.M.; El-Deeb, N.M.; El-Shweihy, N.M. Purification, characterization and amino acid content of cholesterol oxidase produced by Streptomyces aegyptia NEAE 102 (2017), BMC Microbiol., 17, 76 .
[Devi 2020] Devi, S.; Sharma, B.; Kumar, R.; Singh Kanwar, S. Purification, characterization, and biological cytotoxic activity of the extracellular cholesterol oxidase produced by Castellaniella sp. COX (2020), J. Basic Microbiol., 60, 253-267 .
[Fazaeli 2019] Fazaeli, A.; Golestani, A.; Lakzaei, M.; Rasi Varaei, S.S.; Aminian, M. Expression optimization, purification, and functional characterization of cholesterol oxidase from Chromobacterium sp. DS1 (2019), PLoS ONE, 14, e0212217 .
[Doukyu 2020] Doukyu, N.; Ishikawa, M. Cholesterol oxidase from Rhodococcus erythropolis with high specificity toward beta-cholestanol and pytosterols (2020), PLoS ONE, 15, e0241126 .
[Alapati 2020] Alapati, K.; Handanahal, S. Characterization of cholesterol oxidase from a marine Streptomyces sp. and its cytotoxicity (2020), Process Biochem., 89, 175-185 .
[Qin 2017b] Qin, H.M.; Zhu, Z.; Ma, Z.; Xu, P.; Guo, Q.; Li, S.; Wang, J.W.; Mao, S.; Liu, F.; Lu, F. Rational design of cholesterol oxidase for efficient bioresolution of cholestane skeleton substrates (2017), Sci. Rep., 7, 16375 .
[Srivastava 2018] Srivastava, A.; Singh, V.; Haque, S.; Pandey, S.; Mishra, M.; Jawed, A.; Shukla, P.K.; Singh, P.K.; Tripathi, C.K.M. Response surface methodology-genetic algorithm based medium optimization, purification, and characterization of cholesterol oxidase from Streptomyces rimosus (2018), Sci. Rep., 8, 10913 .